MNXR187061: reaction in the MetaNetX namespace

Reaction: uvaol (MNXM113817) + Reduced flavin (MNXM728242) + O2 (MNXM735438) = Flavin (MNXM729101) + ursolic alehyde (MNXM97620) + 2 H2O (WATER)
Not balanced or not checked.
Compounds:
- uvaol (MNXM113817; chebi:67894), C30H50O2, charge 0, SMILES C[C@H]1[C@H](C)CC[C@]2(CO)CC[C@]3(C)C(=CC[C@@H]4[C@@]5(C)CC[C@H](O)C(C)(C)[C@@H]5CC[C@]43C)[C@H]12
- Reduced flavin (MNXM728242; seedM:cpd21035), C12H11N4O2*, charge 0, SMILES [*]N1C2=CC(C)=C(C)C=C2NC2C(=O)NC(=O)N=C21
- O2 (MNXM735438; chebi:15379), O2, charge 0, SMILES O=O
- Flavin (MNXM729101; seedM:cpd11630), C12H9N4O2*, charge 0, SMILES [*]N1C2=CC(C)=C(C)C=C2N=C2C(=O)NC(=O)N=C21
- ursolic alehyde (MNXM97620; chebi:234083), C30H48O2, charge 0, SMILES C[C@H]1[C@H](C)CC[C@]2(C=O)CC[C@]3(C)C(=CC[C@@H]4[C@@]5(C)CC[C@H](O)C(C)(C)[C@@H]5CC[C@]43C)[C@H]12
- H2O (WATER; mnx:WATER), H2O, charge 0, SMILES [H]O[H]

The same reaction in each source database:
- ModelSEED rxn46766: O2 + Reduced flavin + urs-12-ene-3,28-diol = 2 H2O + H+ + Flavin + ursolic aldehyde
